Pathway figure: SynGAP Regulates Protein Synthesis and Homeostatic Synaptic Plasticity in Developing Cortical Networks
Paper: SynGAP Regulates Protein Synthesis and Homeostatic Synaptic Plasticity in Developing Cortical Networks. Chih-Chieh Wang, et al. PLoS One. 2013;8(12):e83941. PMC3877118, Figure 8
Candidate Homo sapiens genes, from OCR of the figure and alias matching: RHEB, MAPK3, MAPK1, SYNGAP1, MTOR

Caption: Our data predict the following model: under conditions of basal neuronal activity, association of GluN2B and CaMKII links SynGAP to suppression of ERK signaling. ERK can activate Rheb, which, in turn, activates mTOR. Through suppression of mTOR function this mechanism inhibits protein synthesis and limits AMPAR contribution at developing cortical networks. Our data show that this signaling pathway is critical for developmental synaptic plasticity as translation-dependent homeostatic synaptic plasticity is disrupted in the absence of GluN2B or SynGAP.
